Organism: Candida glabrata (strain ATCC 2001 / BCRC 20586 / JCM 3761 / NBRC 0622 / NRRL Y-65 / CBS 138) (Yeast) (Nakaseomyces glabratus)

Sub-pathway: FMN from riboflavin (ATP route)
Step 1 of 1: Riboflavin kinase, gene FMN1 (CAGL0K11022g), UniProt Q6FM49, EC 2.7.1.26
  riboflavin + ATP = FMN + ADP + H(+) [RHEA:14357]
  Cofactors: Zn(2+), Mg(2+)

Pathway: FMN biosynthesis (cofactor biosynthesis) in Candida glabrata (strain ATCC 2001 / BCRC 20586 / JCM 3761 / NBRC 0622 / NRRL Y-65 / CBS 138) (Yeast) (Nakaseomyces glabratus).
